Curated chemical-gene interactions, Comparative Toxicogenomics Database
Organism: organism not stated

The compound binds to protein:
- FGF1, FGF2, VEGFA (PMID 15632177)
- APP (PMID 9453569)
- FGF6 (PMID 1814436)
- FGF7 (PMID 16176582)
- PF4 (PMID 10073268)
- SERPINC1 (PMID 21138266)

The compound results in decreased activity of protein:
- F10, F2 (PMID 21138266)
- HPSE (PMID 17121850)

The compound results in increased activity of protein:
- FGF2 (PMID 12799194)
- SERPINC1 (PMID 3698718)

The compound affects the activity of protein:
- FGF1 (PMID 9174673)

The compound analog binds to protein:
- FGF7 (PMID 16315317)

The compound results in increased secretion of protein:
- HGF (PMID 15367830)

Interactions in context:
- the compound, Low-Molecular-Weight inhibits the reaction [the compound binds to APP protein] (PMID 9453569)
- the compound, Low-Molecular-Weight inhibits the reaction [the compound results in increased secretion of APP protein] (PMID 9453569)
- the compound results in increased expression of and results in increased secretion of APP protein (PMID 9453569)
- [the compound binds to SERPINC1 protein] which results in decreased activity of F10 protein (PMID 21138266)
- [the compound binds to SERPINC1 protein] which results in decreased activity of F2 protein (PMID 21138266)
- [the compound results in increased activity of SERPINC1 protein] which results in decreased activity of F2 protein (PMID 3698718)
- FGF1 protein binds to FGFR2 protein binds to the compound (PMID 15165853, 16223363)
- the compound analog binds to and results in decreased degradation of FGF1 protein (PMID 9174673)
- phosphomannopentaose sulfate inhibits the reaction [the compound binds to FGF1 protein] (PMID 15632177)
- the compound analog binds to and results in decreased degradation of FGF2 protein (PMID 9174673)
- the compound promotes the reaction [FGF2 protein results in increased activity of FGFR1 protein] (PMID 12799194)
- phosphomannopentaose sulfate inhibits the reaction [the compound binds to FGF2 protein] (PMID 15632177)
- the compound promotes the reaction [FGF23 protein mutant form results in decreased transport of Phosphates] (PMID 16105045)
- FGF7 protein results in decreased activity of the compound (PMID 14502551)
- the compound binds to and results in increased activity of FGF8 protein alternative form (PMID 12077148)
- the compound binds to and results in increased phosphorylation of and results in increased activity of FGFR4 protein (PMID 7774576)
- THBS1 protein alternative form binds to the compound (PMID 9309585)
- THBS1 protein binds to the compound (PMID 9309585)
- phosphomannopentaose sulfate inhibits the reaction [the compound binds to VEGFA protein] (PMID 15632177)

Effects on cell and tissue processes:
- the compound results in decreased cell population proliferation, in Arteries, Myocytes, Smooth Muscle, Cells, Cultured (PMID 7612053)
- the compound results in decreased cell population proliferation, in Epidermis (PMID 8734917)
- the compound results in increased cell population proliferation, in Fibroblasts, Cells, Cultured (PMID 8734917)
- the compound analog results in decreased complement activation (PMID 3417651)
- the compound results in decreased leukocyte degranulation, in Mast Cells (PMID 10944959)
- the compound affects lipid catabolic process (PMID 3591946)
- the compound promotes the reaction [Ascorbic Acid affects membrane lipid catabolic process], in Erythrocytes (PMID 990462)

Compound: Heparin (MeSH D006493)
